# GET4
Organism: Homo sapiens
Identifier: Q7L5D6
Protein name: Golgi to ER traffic protein 4 homolog

Regulation collected from pathway and interaction resources:
PLK1 (Serine/threonine-protein kinase PLK1) acts on GET4 [HPRD, PhosphoPoint, SPIKE; PMID 16169070]
FOXP3 (Forkhead box protein P3) regulates transcription of GET4 [HTRIdb; PMID 20554955]
Binding partners, no direction known: ATP5PD [HPRD, SPIKE; PMID 16169070]; BAG6 [HINT, HuRI, IntAct, Lit-BM-17, SPIKE; PMID 25535373, 26496610, 29042515, 33961781, 34887561, 35271311, 32296183, 23665563, 24981174, 26186194, 16713569]; CAPNS1 [HPRD, SPIKE; PMID 16169070]; CDKN1A [HPRD, SPIKE; PMID 16169070]; CEP126 [HPRD, SPIKE; PMID 16169070, 17145710]; EEF1G [HPRD, SPIKE; PMID 16169070]; GET3 [HINT, HuRI, IntAct; PMID 33961781, 21516116, 32296183]; KAT5 [HPRD, SPIKE; PMID 16169070]; KIFC2 [HPRD, SPIKE; PMID 16169070]; PRKAB2 [HINT, HuRI, IntAct, Lit-BM-17; PMID 19616115, 21516116, 24722188, 25416956, 32296183]; PRKCSH [HPRD, SPIKE; PMID 16169070]; PTMS [HPRD, SPIKE; PMID 16169070]; SNCAIP [HPRD, SPIKE; PMID 16169070]; SOD2 [HPRD, SPIKE; PMID 16169070]; TTR [HPRD, SPIKE; PMID 16169070]; UBAC2 [HPRD, SPIKE; PMID 16169070]

Intercellular roles and location: intracellular, transmembrane